2-Arylpropionate (cpd03824) in ModelSEED biochemistry

formula C3H5O2R, charge 0, mass 73.0; SMILES *C(C)C(=O)O

Synonyms: 2-arylpropanoate; 2-methyl fatty acid(1-); 2-methyl-branched fatty acid anion; 2-methyl-branched fatty acid(1-); a 2-methyl fatty acid

KEGG C06389; MetaCyc 2-ARYLPROPIONATE; ChEBI 83976

Formed in:
- H+ + 2-Aryl-2-methylmalonate <=> CO2 + 2-Arylpropionate (rxn03509, EC 4.1.1.76)
- H2O + NAD + a 2-methyl-branched fatty aldehyde <=> NADH + H+ + 2-Arylpropionate (rxn51841)